SynGO synapse annotation of Shh
GO-CAM causal activity model. Organism: Rattus norvegicus.
Rationale: Figure 1. immunogold labeling shows Shh at synapses in Ca1, Ca3, and dentate gyrus of the adult rat hippocampus. " Figure 1B-H show typical excitatory synapses based on their prominent postsynaptic density. In these synapses, presynaptic Shh labeling displayed a slightly different pattern from postsynaptic Shh labeling. Presynaptic Shh labeling could be found either directly at the membrane of the synaptic junction (Fig. 1B-D) or on the side of the terminal (Fig. 1H). Postsynaptic Shh labeling, on the other hand, was found mostly on the side, away from the center of the synaptic junction (Fig. 1E-G). Figure 1I-M shows examples of mossy fiber synapses. As for other types of synapses, Shh was found in both the presynaptic mossy terminals and the postsynaptic thorny excrescences. Within the presynaptic mossy terminals, most Shh labeling was clearly seen associated with either dense-cored vesicles (arrows in Figure 1J-M), or other smaller vesicular structures (arrowheads in Figure 1I,J,M). Within the postsynaptic thorny excrescences, Shh was associated with tubulovesicular organelles in some cases (arrowheads in Figure 1I), or positioned quite close to the postsynaptic membrane in other cases (arrowhead in Figure 1L). In addition to synaptic localizations, Shh labeling was found in various tubulovesicular organelles in the soma and dendrites of hippocampal neurons (Fig. 2). Interestingly, some of these Shh-labeled organelles made direct contact with the cell membrane surface, typically near contacts with adjacent processes (Fig. 2A-C). ". Experimental description: "We used the same hippocampal tissue samples from adult rats that were used in our previous ultrastructural analysis of Ptch and Smo" (PMID:21618238) "We performed postembedding immunogold labeling (two animals) using monoclonal anti-Shh antibody (5E1; Developmental Studies Hybridoma Bank). The 5E1 antibody was generated against the N-terminus of Shh (aa1-198 of rat Shh)18 and its specificity has been characterized" (PMID:19946319, PMID:21182949, PMID:8929535, PMID:9616123)
Gene products: Shh

Annotated activities:
1. activity of Shh [PMID 22446553]
   occurs in: postsynapse (part of hippocampal mossy fiber to CA3 synapse) [PMID 22446553]
2. activity of Shh [PMID 22446553]
   occurs in: postsynapse (part of glutamatergic synapse (part of hippocampal formation)) [PMID 22446553]